xanthoferrin biosynthetic gene cluster from Xanthomonas oryzae pv. oryzae KACC 10331 (MIBiG BGC0001408)

Organism: Xanthomonas oryzae pv. oryzae KACC 10331 (NCBI taxon 291331)
Biosynthetic class: other
Locus: AE013598.1, positions 1377590-1387887
Annotation: completeness unknown, quality questionable.

Compounds
- xanthoferrin: bioactivity: siderophore

Genes, in cluster order
- lysA (XOO1354, AAW74608.1; 426 aa, - strand): diaminopimelate decarboxylase. predicted role: biosynthetic, additional; domains Orn_DAP_Arg_deC, Orn_Arg_deC_N
- iucA (XOO1355, AAW74609.1; 591 aa, - strand): iron transporter. predicted role: biosynthetic; domains IucA_IucC
- yceE (XOO1356, AAW74610.1; 398 aa, - strand): transport protein
- RhbC (XOO1357, AAW74611.1; 610 aa, - strand): Siderophore synthetase component. predicted role: biosynthetic; domains IucA_IucC
- CarB (XOO1358, AAW74612.1; 408 aa, - strand): Carbamoylphosphate synthase large subunit (split gene in MJ)
- fecA (XOO1359, AAW74613.1; 713 aa, - strand): citrate-dependent iron transporter. predicted role: transport
- mphE (XOO1360, AAW74614.1; 253 aa, - strand): 4-hydroxy-2-oxovalerate aldolase

References: PMID 20382771